A human disease entry

[Genes]
  (MC5DN1) ATPAF2 (ATP synthase mitochondrial F1 complex assembly factor 2)
  (MC5DN2) TMEM70 (transmembrane protein 70)
  (MC5DN3) ATP5F1E (ATP synthase F1 subunit epsilon)
  (MC5DN4A/4B) ATP5F1A (ATP synthase F1 subunit alpha)
  (MC5DN5) ATP5F1D (ATP synthase F1 subunit delta)
  (MC5DN6) ATP5MK (ATP synthase membrane subunit k)
  (MC5DN7) ATP5PO (ATP synthase peripheral stalk subunit OSCP)
  (MC5DM1/NARP/MIBSN) ATP6 (ATP synthase F0 subunit 6)
  (HUMOP) ATP5F1B (ATP synthase F1 subunit beta)

[Pathways]
  Oxidative phosphorylation (hsa00190)

[Networks]
  Thermogenesis (nt06529)

The disease described above: ATP synthase deficiency
KEGG disease H01369
Category: Inherited metabolic disorder, Mitochondrial disease

ATP synthase deficiency is mitochondrial disease caused by inborn defects in the mitochondrial F1Fo-ATP synthase (respiratory chain complex V). Many patients die within a few months or years. It has been shown to result from mutations in mtDNA genes for the subunits ATP6 and ATP8 or in nuclear genes encoding the biogenesis factors ATPAF2 and TMEM70. Recently, mutations have been found in a nuclear encoded structural complex V subunit, ATP5E and ATP5A1.

[Parent group]
  Mitochondrial disease

[Subgroups]
  Mitochondrial respiratory chain complex V deficiency nuclear type (MC5DN)
  Mitochondrial respiratory chain complex V deficiency mitochondrial type (MC5DM)
  NARP syndrome
  Mitochondrial infantile bilateral striatal necrosis (MIBSN)
  Hypermetabolism due to uncoupled mitochondrial oxidative phosphorylation (HUMOP)

[Classification]
  Human diseases in ICD-11 classification > 05 Endocrine, nutritional or metabolic diseases > Metabolic disorders > Inborn errors of metabolism > 5C53  Inborn errors of energy metabolism
  Pathway-based classification of diseases > Cellular process > nt06529  Thermogenesis

[Cross-references]
  ICD-11: 5C53.25
  MeSH: C567528 C564025
  OMIM: 604273 614052 614053 620358 615228 618120 618683 620359 500015 500003 620085

[References]
  De Meirleir L et al. Respiratory chain complex V deficiency due to a mutation in the assembly gene ATP12. J Med Genet 41:120-4 (2004) PMID:14757859 [MC5DN1]
  Cizkova A et al. TMEM70 mutations cause isolated ATP synthase deficiency and neonatal mitochondrial encephalocardiomyopathy. Nat Genet 40:1288-90 (2008) PMID:18953340 [MC5DN2]
  Mayr JA et al. Mitochondrial ATP synthase deficiency due to a mutation in the ATP5E gene for the F1 epsilon subunit. Hum Mol Genet 19:3430-9 (2010) PMID:20566710 [MC5DN3]
  Lines MA et al. A recurrent de novo ATP5F1A substitution associated with neonatal complex V deficiency. Eur J Hum Genet 29:1719-1724 (2021) PMID:34483339 [MC5DN4A]
  Jonckheere AI et al. A complex V ATP5A1 defect causes fatal neonatal mitochondrial encephalopathy. Brain 136:1544-54 (2013) PMID:23599390 [MC5DN4B]
  Olahova M et al. Biallelic Mutations in ATP5F1D, which Encodes a Subunit of ATP Synthase, Cause a Metabolic Disorder. Am J Hum Genet 102:494-504 (2018) PMID:29478781 [MC5DN5]
  Barca E et al. USMG5 Ashkenazi Jewish founder mutation impairs mitochondrial complex V dimerization and ATP synthesis. Hum Mol Genet 27:3305-3312 (2018) PMID:29917077 [MC5DN6]
  Ganapathi M et al. A homozygous splice variant in ATP5PO, disrupts mitochondrial complex V function and causes Leigh syndrome in two unrelated families. J Inherit Metab Dis 45:996-1012 (2022) PMID:35621276 [MC5DN7]
  Tatuch Y et al. Heteroplasmic mtDNA mutation (T----G) at 8993 can cause Leigh disease when the percentage of abnormal mtDNA is high. Am J Hum Genet 50:852-8 (1992) PMID:1550128 [MC5DM1]
  Lopez-Gallardo E et al. NARP syndrome in a patient harbouring an insertion in the MT-ATP6 gene that results in a truncated protein. J Med Genet 46:64-7 (2009) PMID:19124644 [NARP]
  Thyagarajan D et al. A novel mitochondrial ATPase 6 point mutation in familial bilateral striatal necrosis. Ann Neurol 38:468-72 (1995) PMID:7668837 [MIBSN]
  Ganetzky RD et al. Congenital Hypermetabolism and Uncoupled Oxidative Phosphorylation. N Engl J Med 387:1395-1403 (2022) PMID:36239646 [HUMOP]
